Increased, RDX dose leads to Activate, GABA-A receptor
Key event relationship 1463, AOP-Wiki
Upstream event: Increased, RDX dose
Downstream event: Activate, GABA-A receptor

Part of:
- Molecular events lead to epilepsy (AOP 215)